NsrR regulon
Klebsiella pneumoniae subsp. pneumoniae MGH 78578, RegPrecise 3

Biological process: Nitrosative stress response
Effector: Nitric oxide
Regulator family: Rrf2
Regulator locus tag: KPN_04577
Regulog: NsrR - Enterobacteriales
Regulator type: Transcription factor
Regulation mode: repressor
Size: 13 genes in 6 operons
Method: comparative genomics reconstruction; positions are relative to the first gene's start codon

Regulated operons:
- hmp. Site: GATGCATTTAAAATGCATC at -47 (score 6.3). Genes: hmp (KPN_02877): Flavohemoprotein (Hemoglobin-like protein) (Flavohemoglobin) (Nitric oxide dioxygenase) (EC 1.14.12.17).
- hcp-hcr. Site: CATGTATATCAAATATAAC at -1 (score 5.7). Genes: hcp (KPN_00907): Hydroxylamine reductase (EC 1.7.-.-); hcr (KPN_00906): NADH oxidoreductase hcr (EC 1.-.-.-).
- tehB2. Site: GGTGCATATTAAATACATC at -43 (score 5.6). Genes: tehB2 (KPN_02314): tellurite resistance-like protein TehB2.
- tehA-tehB. Site: GGTTCCTTTAAAATGCAAC at -47 (score 5). Genes: tehA (KPN_01941): Tellurite resistance protein TehA; tehB (KPN_01940): Tellurite resistance protein TehB.
- dnrN. Site: GATGCATTTAAAATACATC at -47 (score 6.4). Genes: dnrN (KPN_04602): Nitric oxide-dependent regulator DnrN or NorA.
- sufA-sufB-sufC-sufD-sufS-sufE. Site: TATGCTTATAAAAAGCACT at -116 (score 4). Genes: sufA (KPN_02141): Iron binding protein SufA for iron-sulfur cluster assembly; sufB (KPN_02140): Iron-sulfur cluster assembly protein SufB; sufC (KPN_02139): Iron-sulfur cluster assembly ATPase protein SufC; sufD (KPN_02138): Iron-sulfur cluster assembly protein SufD; sufS (KPN_02137): Cysteine desulfurase (EC 2.8.1.7), SufS subfamily; sufE (KPN_02136): Sulfur acceptor protein SufE for iron-sulfur cluster assembly.
